Glucose-6-phosphate Dehydrogenase Deficiency
Source: PathBank, through Pathway Commons. Organism: Homo sapiens.
Genes (16): ALDOA, ALDOB, DERA, FBP1, G6PD, GPI, PFKL, PGD, PGLS, PGM1, PRPS1L1, RBKS, RPE, RPIA, TALDO1, TKT
Small molecules (24): 2-deoxy-D-ribofuranose 1-phosphate; 2-deoxy-D-ribose 5-phosphate; 5-O-phosphono-alpha-D-ribofuranosyl diphosphate; 6-phospho-D-gluconic acid; ADP; ATP; D-erythrose 4-phosphate; D-glucono-1,5-lactone; D-glucopyranose 6-phosphate; D-ribofuranose; D-ribofuranose 5-phosphate; D-ribulose 5-phosphate; D-xylulose 5-phosphate; acetaldehyde; adenosine 5'-monophosphate; alpha-D-ribose 1-phosphate; beta-D-glucose 6-phosphate; dihydroxyacetone phosphate; glyceraldehyde 3-phosphate; keto-D-fructose 1,6-bisphosphate; keto-D-fructose 6-phosphate; phosphate(3-); sedoheptulose 7-phosphate; water
Pathway Commons derived these pairs by rule from the database's reactions. Any PMIDs belong to those reactions, and may not test the pair.

Network:
ALDOA catalyses a step that precedes the step catalysed by ALDOB [PMID 2469152, 2649152]; DERA; FBP1 [PMID 2649152, 8387495]; TALDO1 [PMID 2649152, 3355497, 6696436, 7717389, 8300619, 10869557 and 6 more]; TKT [PMID 3355497, 6696436, 7717389, 9357955].
ALDOB catalyses a step that precedes the step catalysed by ALDOA [PMID 2649152]; DERA; FBP1 [PMID 2469152, 8387495]; TALDO1 [PMID 2469152, 3355497, 6696436, 6765112, 7717389, 8300619 and 8 more]; TKT [PMID 3355497, 6696436, 6765112, 7717389, 9357955, 12626877].
DERA catalyses a step that precedes the step catalysed by ALDOA [PMID 2649152]; ALDOB [PMID 2469152]; RBKS; TALDO1 [PMID 8300619, 10869557, 11283793, 15877206, 18331807, 18987987 and 3 more]; TKT [PMID 9357955, 25229427].
FBP1 catalyses a step that precedes the step catalysed by GPI [PMID 819039, 7989588, 8387495, 9382095, 9678974, 11371164 and 1 more]; PFKL, TKT; TALDO1 [PMID 9382095, 9678974, 11283793, 15877206, 18331807, 18987987 and 2 more].
G6PD catalyses a step that precedes the step catalysed by GPI [PMID 2241164, 8530082, 19064002]; PGLS [PMID 3932573, 4382012, 5666113, 8119488, 10518023, 10745013 and 2 more].
GPI catalyses a step that precedes the step catalysed by G6PD [PMID 2241164, 4382012, 5666113, 7989588, 8530082, 10745013 and 5 more]; PFKL [PMID 819039, 2241164, 8530082, 19064002, 22923583]; PGM1 [PMID 2241164, 4829444, 7902568, 7989588, 8530082, 11371164 and 4 more]; TALDO1, TKT [PMID 2241164, 8530082, 19064002].
PFKL catalyses a step that precedes the step catalysed by ALDOA [PMID 2649152, 2960695, 3355497, 6444721, 6451249, 6696436 and 4 more]; ALDOB [PMID 340460, 2115809, 2469152, 2923620, 2960695, 2996495 and 20 more]; FBP1.
PGD catalyses a step that precedes the step catalysed by RPE [PMID 2581946, 3858849, 3932573, 3994686, 4382012, 7396409 and 4 more]; RPIA [PMID 3858849, 3932573, 3994686, 4382012, 8978909, 9920387 and 2 more].
PGLS catalyses a step that precedes the step catalysed by PGD [PMID 3858849, 3932573, 3994686, 4382012, 8978909, 9920387 and 2 more].
PGM1 catalyses a step that precedes the step catalysed by GPI [PMID 2241164, 4829444, 8530082, 19064002]; PRPS1L1, RPIA, TKT.
PRPS1L1 catalyses a step that precedes the step catalysed by PFKL, PGM1, RPIA, TKT.
RBKS catalyses a step that precedes the step catalysed by DERA, PGM1, TKT; PRPS1L1 [PMID 4328836, 17585908, 18560757]; RPIA [PMID 14988808, 15234337, 17585908, 18560757].
RPE catalyses a step that precedes the step catalysed by TKT [PMID 2581946, 4382012, 7396409, 8419340, 9357955, 13575411 and 1 more].
RPIA catalyses a step that precedes the step catalysed by PGM1; PRPS1L1 [PMID 4328836, 14988808]; RPE [PMID 4382012, 13575411]; TKT [PMID 8419340, 14988808].
TALDO1 catalyses a step that precedes the step catalysed by ALDOA, DERA; ALDOB [PMID 6765112, 12626877]; GPI [PMID 819039, 2241164, 7989588, 8300619, 8530082, 10869557 and 4 more]; PFKL [PMID 2960695, 6444721, 6451249, 7825568, 8117307, 8300619 and 3 more]; TKT [PMID 8300619, 8419340, 9357955, 10869557, 11283793].
TKT catalyses a step that precedes the step catalysed by ALDOA [PMID 2649152, 8419340]; ALDOB [PMID 2469152, 6765112, 8419340, 12626877]; DERA, PGM1; GPI [PMID 819039, 2241164, 7989588, 8419340, 8530082, 9357955 and 3 more]; PFKL [PMID 2960695, 6444721, 6451249, 7825568, 8117307, 8419340 and 2 more]; PRPS1L1 [PMID 4328836, 9357955]; RPIA [PMID 9357955, 14988808]; TALDO1 [PMID 8300619, 8419340, 9357955, 10869557, 11283793, 15877206 and 4 more].
acetaldehyde is consumed under control of DERA.
water is consumed under control of FBP1.
ATP is consumed under control of PFKL, PRPS1L1.
sedoheptulose 7-phosphate is consumed under control of TALDO1 [PMID 8300619, 10869557, 11283793, 15877206, 18331807, 18987987 and 2 more]; TKT [PMID 9357955].
keto-D-fructose 6-phosphate is consumed under control of GPI, PFKL, TALDO1, TKT.
Each of adenosine 5'-monophosphate, 5-O-phosphono-alpha-D-ribofuranosyl diphosphate is consumed under control of PRPS1L1.
dihydroxyacetone phosphate is consumed under control of ALDOA, ALDOB.
2-deoxy-D-ribose 5-phosphate is consumed under control of DERA, RBKS.
D-glucono-1,5-lactone is consumed under control of PGLS.
alpha-D-ribose 1-phosphate is consumed under control of PGM1.
D-xylulose 5-phosphate is consumed under control of TKT.
keto-D-fructose 1,6-bisphosphate is consumed under control of ALDOA, FBP1; ALDOB [PMID 6765112, 12626877].
glyceraldehyde 3-phosphate is consumed under control of ALDOA, ALDOB, DERA, TALDO1, TKT.
D-ribulose 5-phosphate is consumed under control of RPE, RPIA.
beta-D-glucose 6-phosphate is consumed under control of G6PD, GPI.
2-deoxy-D-ribofuranose 1-phosphate is consumed under control of RBKS.
D-glucopyranose 6-phosphate is consumed under control of GPI.
D-ribofuranose is consumed under control of RBKS [PMID 17585908, 18560757].
D-erythrose 4-phosphate is consumed under control of TALDO1, TKT.
6-phospho-D-gluconic acid is consumed under control of PGD.
D-ribofuranose 5-phosphate is consumed under control of PGM1, PRPS1L1, RPIA, TKT.
Each of acetaldehyde, 2-deoxy-D-ribofuranose 1-phosphate is used to produce 2-deoxy-D-ribose 5-phosphate.
water is used to produce keto-D-fructose 6-phosphate, phosphate(3-).
ATP is used to produce 5-O-phosphono-alpha-D-ribofuranosyl diphosphate, ADP, adenosine 5'-monophosphate, keto-D-fructose 1,6-bisphosphate.
sedoheptulose 7-phosphate is used to produce D-erythrose 4-phosphate, D-ribofuranose 5-phosphate, D-xylulose 5-phosphate, keto-D-fructose 6-phosphate.
keto-D-fructose 6-phosphate is used to produce ADP, D-erythrose 4-phosphate, D-glucopyranose 6-phosphate, D-xylulose 5-phosphate, glyceraldehyde 3-phosphate, keto-D-fructose 1,6-bisphosphate, sedoheptulose 7-phosphate.
Each of adenosine 5'-monophosphate, 5-O-phosphono-alpha-D-ribofuranosyl diphosphate is used to produce ATP, D-ribofuranose 5-phosphate.
dihydroxyacetone phosphate is used to produce keto-D-fructose 1,6-bisphosphate.
2-deoxy-D-ribose 5-phosphate is used to produce 2-deoxy-D-ribofuranose 1-phosphate, ATP, acetaldehyde, glyceraldehyde 3-phosphate.
D-glucono-1,5-lactone is used to produce 6-phospho-D-gluconic acid.
Each of alpha-D-ribose 1-phosphate, D-ribofuranose is used to produce D-ribofuranose 5-phosphate.
Each of D-xylulose 5-phosphate, D-erythrose 4-phosphate is used to produce glyceraldehyde 3-phosphate, keto-D-fructose 6-phosphate, sedoheptulose 7-phosphate.
keto-D-fructose 1,6-bisphosphate is used to produce dihydroxyacetone phosphate, glyceraldehyde 3-phosphate, keto-D-fructose 6-phosphate, phosphate(3-).
glyceraldehyde 3-phosphate is used to produce 2-deoxy-D-ribose 5-phosphate, D-erythrose 4-phosphate, D-ribofuranose 5-phosphate, D-xylulose 5-phosphate, keto-D-fructose 1,6-bisphosphate, keto-D-fructose 6-phosphate.
D-ribulose 5-phosphate is used to produce D-ribofuranose 5-phosphate, D-xylulose 5-phosphate.
beta-D-glucose 6-phosphate is used to produce D-glucono-1,5-lactone, D-glucopyranose 6-phosphate.
D-glucopyranose 6-phosphate is used to produce beta-D-glucose 6-phosphate, keto-D-fructose 6-phosphate.
6-phospho-D-gluconic acid is used to produce D-ribulose 5-phosphate.
D-ribofuranose 5-phosphate is used to produce 5-O-phosphono-alpha-D-ribofuranosyl diphosphate, D-ribulose 5-phosphate, adenosine 5'-monophosphate, alpha-D-ribose 1-phosphate, glyceraldehyde 3-phosphate, sedoheptulose 7-phosphate.
ALDOA controls production of dihydroxyacetone phosphate, glyceraldehyde 3-phosphate, keto-D-fructose 1,6-bisphosphate.
ALDOB controls production of dihydroxyacetone phosphate, glyceraldehyde 3-phosphate; keto-D-fructose 1,6-bisphosphate [PMID 6765112, 12626877].
DERA controls production of acetaldehyde [PMID 25229427]; 2-deoxy-D-ribose 5-phosphate, glyceraldehyde 3-phosphate.
FBP1 controls production of keto-D-fructose 6-phosphate, phosphate(3-).
G6PD controls production of D-glucono-1,5-lactone.
GPI controls production of D-glucopyranose 6-phosphate, beta-D-glucose 6-phosphate, keto-D-fructose 6-phosphate.
PFKL controls production of ADP, keto-D-fructose 1,6-bisphosphate.
PGD controls production of D-ribulose 5-phosphate.
PGLS controls production of 6-phospho-D-gluconic acid.
PGM1 controls production of D-ribofuranose 5-phosphate, alpha-D-ribose 1-phosphate.
PRPS1L1 controls production of 5-O-phosphono-alpha-D-ribofuranosyl diphosphate, ATP, D-ribofuranose 5-phosphate, adenosine 5'-monophosphate.
RBKS controls production of 2-deoxy-D-ribofuranose 1-phosphate, 2-deoxy-D-ribose 5-phosphate, D-ribofuranose 5-phosphate.
RPE controls production of D-xylulose 5-phosphate.
RPIA controls production of D-ribofuranose 5-phosphate, D-ribulose 5-phosphate.
TALDO1 controls production of D-erythrose 4-phosphate, glyceraldehyde 3-phosphate, keto-D-fructose 6-phosphate, sedoheptulose 7-phosphate.
TKT controls production of D-erythrose 4-phosphate, D-ribofuranose 5-phosphate, D-xylulose 5-phosphate, glyceraldehyde 3-phosphate, keto-D-fructose 6-phosphate, sedoheptulose 7-phosphate.
Each of acetaldehyde, sedoheptulose 7-phosphate, dihydroxyacetone phosphate reacts with glyceraldehyde 3-phosphate.
water reacts with keto-D-fructose 1,6-bisphosphate.
ATP reacts with D-ribofuranose 5-phosphate, keto-D-fructose 6-phosphate.
keto-D-fructose 6-phosphate reacts with D-erythrose 4-phosphate, glyceraldehyde 3-phosphate.
adenosine 5'-monophosphate reacts with 5-O-phosphono-alpha-D-ribofuranosyl diphosphate.
2-deoxy-D-ribose 5-phosphate reacts with ADP.
D-xylulose 5-phosphate reacts with D-erythrose 4-phosphate, D-ribofuranose 5-phosphate.